SynGO synapse annotation of Nrg1
GO-CAM causal activity model. Organism: Mus musculus.
Rationale: Fig. 7: "An electron micrograph of the synaptic junction in cerebellar sections. Subcellular localization of NRGb1. Immuno-gold electron microscope analysis using ANB101 (A and B) and ANB102 (C) antibodies revealed that NRGb1 molecules were localized in a glomerulus of the granular layer, either postsynaptically in the dendritic profiles(A), or presynaptically in the mossy fiber terminals (B), and occasionally in the synaptic clefts (C)." Summary: the authors show expression of NRG1 in pontine nuclei (presynaptic neurons) and cerebellar granule cells (postsynaptic neurons). Immuno-EM shows NRG1 localization in pre-and postsynaptic elements located in the granular layer of the cerebellum (has mossy fiber/granule cell synapses). Sometimes gold particles are found in the synaptic cleft. Fig.3 NRG1 is shown to possess homophilic adhesive properties. The model is that some NRG1 is located at the pre- and postsynaptic specialization membrane and has a function in membrane adhesion. The authors also show shedding of extracellular domain of NRG1 by neurons. The localization to the synaptic cleft is inferred based on this. - Based on the known transmembrane topology of the protein, the "integral component of ... membrane" term was chosen.. Experimental description: - "To identify the location of NRG protein at the ultrastruc-tural level, adult mice were perfused with 0.1% picric acidcontaining PLP ...."
Gene products: Nrg1

Annotated activities:
1. activity of Nrg1 [electron microscopy, immunodetection assay: PMID 10686589]
   occurs in: presynaptic active zone membrane (part of mossy fiber rosette) [PMID 10686589]